# HINFP (histone H4 transcription factor)

Organism: Homo sapiens
Source: OmniPath curated transcription factor targets

Targets, with the resources that list them (1):
- MBD2 (methyl-CpG binding domain protein 2): CollecTRI, DoRothEA, ExTRI, TRRUST; PMID 11553631, 14752047
